enviPath rule Carbonochloridate + Acid chloride > mono Carbonate + Carboxylate: Cl[#6:1](-[#6,#8:4])=[O:5]>>[#8-]-[#6:1](-[#6,#8:4])=[O:5]

Cl[#6:1](-[#6,#8:4])=[O:5]
[#8-]-[#6:1](-[#6,#8:4])=[O:5]